MNXR186034: acetoacetyl-CoA synthase

Reaction: acetyl-CoA + malonyl-CoA = CO2 + CoA
Not balanced or not checked.
Compounds:
- acetyl-CoA (MNXM1104266; chebi:57288), C23H34N7O17P3S, charge -4, SMILES CC(=O)SCCNC(=O)CCNC(=O)[C@H](O)C(C)(C)COP(=O)([O-])OP(=O)([O-])OC[C@H]1O[C@@H](N2C=NC3=C2N=CN=C3N)[C@H](O)[C@@H]1OP(=O)([O-])[O-]
- malonyl-CoA (MNXM1106093; chebi:57384), C24H33N7O19P3S, charge -5, SMILES CC(C)(COP(=O)([O-])OP(=O)([O-])OC[C@H]1O[C@@H](N2C=NC3=C2N=CN=C3N)[C@H](O)[C@@H]1OP(=O)([O-])[O-])[C@@H](O)C(=O)NCCC(=O)NCCSC(=O)CC(=O)[O-]
- CO2 (MNXM13; chebi:16526), CO2, charge 0, SMILES O=C=O
- CoA (MNXM727276; chebi:57287), C21H32N7O16P3S, charge -4, SMILES CC(C)(COP(=O)([O-])OP(=O)([O-])OC[C@H]1O[C@@H](N2C=NC3=C2N=CN=C3N)[C@H](O)[C@@H]1OP(=O)([O-])[O-])[C@@H](O)C(=O)NCCC(=O)NCCS
EC numbers: 2.3.1.194 (acetoacetyl-CoA synthase)

The same reaction in each source database:
- ModelSEED rxn44981: Acetyl-CoA + H+ + Malonyl-CoA = CoA + CO2
